insulin receptor substrate 2
KEGG ortholog K07187
Symbol: IRS2

[Pathways]
cGMP-PKG signaling pathway (map04022)
FoxO signaling pathway (map04068)
Hormone signaling (map04081)
Autophagy - animal (map04140)
AMPK signaling pathway (map04152)
Longevity regulating pathway (map04211)
Longevity regulating pathway - multiple species (map04213)
map04900 (map04900)
Insulin signaling pathway (map04910)
Adipocytokine signaling pathway (map04920)
Regulation of lipolysis in adipocytes (map04923)
Type II diabetes mellitus (map04930)
Insulin resistance (map04931)
Non-alcoholic fatty liver disease (map04932)
Growth hormone synthesis, secretion and action (map04935)
Alzheimer disease (map05010)
MicroRNAs in cancer (map05206)

[Genes in model organisms]
Homo sapiens (human): IRS2
Mus musculus (house mouse): Irs2
Rattus norvegicus (rat): Irs2
Danio rerio (zebrafish): irs4a, irs2a, irs2b, irs4b

[References]
Giovannone B et al. Insulin receptor substrate (IRS) transduction system: distinct and overlapping signaling potential. Diabetes Metab Res Rev 16:434-41 (2000) doi:10.1002/1520-7560(2000)9999:9999<::AID-DMRR159>3.0.CO;2-8
Hashimoto S et al. Insulin receptor substrate-2 (Irs2) in endothelial cells plays a crucial role in insulin secretion. Diabetes 64:876-86 (2015) doi:10.2337/db14-0432
Vassen L et al. Human insulin receptor substrate-2 (IRS-2) is a primary progesterone response gene. Mol Endocrinol 13:485-94 (1999) doi:10.1210/mend.13.3.0256
